MNXR109569: R05421

Reaction: H(+) (MNXM1) + O,O-diethyl hydrogen thiophosphate (MNXM4569) + 4-nitrophenol (MNXM526) = parathion (MNXM2552) + H2O (WATER)
Mass and charge balanced.
Compounds:
- H(+) (MNXM1; mnx:PROTON), H, charge 1, SMILES [H+]
- O,O-diethyl hydrogen thiophosphate (MNXM4569; chebi:28006), C4H11O3PS, charge 0, SMILES CCOP(O)(=S)OCC
- 4-nitrophenol (MNXM526; chebi:57917), C6H4NO3, charge -1, SMILES O=[N+]([O-])C1=CC=C([O-])C=C1
- parathion (MNXM2552; chebi:27928), C10H14NO5PS, charge 0, SMILES CCOP(=S)(OCC)OC1=CC=C([N+](=O)[O-])C=C1
- H2O (WATER; mnx:WATER), H2O, charge 0, SMILES [H]O[H]
EC numbers: 3.1.8.1 (aryldialkylphosphatase)

The same reaction in each source database:
- KEGG R05421: Parathion + H2O <=> Diethylthiophosphoric acid + 4-Nitrophenol
- MetaCyc ARYLDIALKYL-PHOSPHATASE-RXN: parathion + H2O => 2 H+ + diethylthiophosphate + 4-nitrophenol
- ModelSEED rxn03721 (R05421; Parathion hydrolase): H2O + DNTP = H+ + PNP + DETP
- ModelSEED rxn19198 (Parathion hydrolase; ARYLDIALKYL-PHOSPHATASE-RXN.e): H2O + DNTP = H+ + PNP + DETP
- ModelSEED rxn19199 (Parathion hydrolase; ARYLDIALKYL-PHOSPHATASE-RXN.p): H2O + DNTP = H+ + PNP + DETP
